EC 1.1.1.24: quinate/shikimate dehydrogenase (NAD+) (BRENDA) (part 2 of 2)
Reaction: L-quinate + NAD+ = 3-dehydroquinate + NADH + H+

Protein in Pinus sylvestris: infected with Fusarium sporotrichiella var. sporoides Bilai [Shein 2003]
Specific activity in Pinus sylvestris: activity in infection-resistant hypocotyls remains constant, enzyme activity in hypocotyls susceptible to infection decreases about 50% [Shein 2003]
Source tissue in Pinus sylvestris: seedling (hypocotyl of) [Shein 2003]

Protein in Actinidia arguta var. arguta: studied in [Marsh 2009]
Source tissue in Actinidia arguta var. arguta: fruit (quinate dehydrogenase activity is at a maximum around the time of greatest quinic acid accumulation in the early stages (less than 60 days after anthesis) of fruit development. It declines markedly in late fruit development) [Marsh 2009]
Names used in Actinidia arguta var. arguta: QDH [Marsh 2009]

Protein in Actinidia deliciosa var. deliciosa: studied in [Marsh 2009]
Source tissue in Actinidia deliciosa var. deliciosa: fruit (quinate dehydrogenase activity is at a maximum around the time of greatest quinic acid accumulation in the early stages (less than 60 days after anthesis) of fruit development. It declines markedly in late fruit development, and is higher in species that accumulate the largest amounts of quinic acid (Actinidia chinensis and Actinidia deliciosa)) [Marsh 2009]
Names used in Actinidia deliciosa var. deliciosa: QDH [Marsh 2009]

Protein in Aspergillus nidulans: studied in [Hawkins 1993]

References:
[Hawkins 1993] Hawkins, A.R.; Moore, J.D.; Adeokun, A.M. Characterization of the 3-dehydroquinase domain of the pentafunctional AROM protein, and the quinate dehydrogenase from Aspergillus nidulans, and the overproduction of the type II 3-dehydroquinase from Neurospora crassa (1993), Biochem. J., 296, 451-457.
[Shein 2003] Shein, I.V.; Shibistova, O.B.; Zrazhevskaya, G.K.; Astrakhantseva, N.G.; Polyakova, G.G. The content of phenolic compounds and the activity of key enzymes of their synthesis in Scots pine hypocotyls infected with Fusarium (2003), Russ. J. Plant Physiol., 50, 516-521.
[Marsh 2009] Marsh, K.; Boldingh, H.; Shilton, R.; Laing, W. Changes in quinic acid metabolism during fruit development in three kiwifruit species (2009), Funct. Plant Biol., 36, 463-470.